Raetz pathway of lipid A synthesis
Current Progress in the Structural and Biochemical Characterization of Proteins Involved in the Assembly of Lipopolysaccharide. Thomas E. Bohl, et al. Int J Microbiol. 2018;2018:5319146. PMC6286764, F2

Raetz pathway of lipid A synthesis. The moieties added in each step are shown in red [].

Text mining of the figure suggests these Mus musculus genes: oh, Ik, ac
